Ca2+ homeostasis in the neuron
Susceptibility to Calcium Dysregulation during Brain Aging. Ashok Kumar, et al. Front Aging Neurosci. 2009;1:2. PMC2874411, Figure 1

Ca2+ homeostasis in the neuron. Model depicting various Ca2+ sources, sequestrating, buffering mechanisms, and Ca2+signaling events in a healthy neuron. Indicated are the voltage-dependent Ca2+ channels (VDCC), N-methyl-d-aspartate receptor (NMDAR), and G protein-coupled receptor (GPCR) involved in Ca2+ (red balls) influx into the cytosol (blue dashed arrows). The release of Ca2+ into the cytoplasm also occurs from the intracellular Ca2+ stores (ICS) through inositol (1,4,5)-trisphosphate receptor (IP3R) and ryanodine receptors (RyR). Organelles, including the endoplasmic reticulum (ER), mitochondria, and lysosomes act as a Ca2+ buffering system, releasing and sequestering Ca2+. Further, the model depicts Ca2+ buffering and extrusion pathways (red dashed arrows), involving Na+/Ca2+ exchanger (NCX) and plasma membrane Ca2+ ATPase (PMCA), sarcoplasmic reticulum Ca2+ ATPases (SERCA), nicotinic acid adenine dinucleotide phosphate (NAADP), various Ca2+ binding proteins (CBP). Mitochondrial permeability transition pore (mPTP) and mitochondrial Na+/Ca2+ exchanger (mNCX) and secretory pathway Ca2+-ATPases (SPCA) contribute to Ca2+ regulation.
